Pathway: urea degradation
Organism: Halalkalibacterium halodurans (strain ATCC BAA-125 / DSM 18197 / FERM 7344 / JCM 9153 / C-125) (Bacillus halodurans)

Class: Nitrogen metabolism

Sub-pathway: CO(2) and NH(3) from urea (urease route)
Step 1 of 1: Urease subunit gamma, gene ureA (BH0252), UniProt Q9KG61, EC 3.5.1.5
  urea + 2 H2O + H(+) = hydrogencarbonate + 2 NH4(+) [RHEA:20557]
  Location: Cytoplasm
  Evidence for the pathway: by sequence model
Step 1 of 1: Urease subunit beta, gene ureB (BH0253), UniProt Q9KG60, EC 3.5.1.5
  urea + 2 H2O + H(+) = hydrogencarbonate + 2 NH4(+) [RHEA:20557]
  Location: Cytoplasm
  Evidence for the pathway: by sequence model
Step 1 of 1: Urease subunit alpha, gene ureC (BH0254), UniProt Q9KG59, EC 3.5.1.5
  urea + 2 H2O + H(+) = hydrogencarbonate + 2 NH4(+) [RHEA:20557]
  Cofactors: Ni cation
  Location: Cytoplasm
  Evidence for the pathway: by sequence model
